RHEA:55136: D-alanine + ATP + H(+) = D-alanyl-5'-AMP + diphosphate

Left side:
- D-alanine [D-alanine zwitterion]: CHEBI:57416; formula C3H7NO2, charge 0; SMILES C[C@@H]([NH3+])C(=O)[O-]
- ATP [ATP(4−)]: CHEBI:30616; formula C10H12N5O13P3, charge -4; SMILES Nc1ncnc2c1ncn2[C@@H]1O[C@H](COP(=O)([O-])OP(=O)([O-])OP(=O)([O-])[O-])[C@@H](O)[C@H]1O
- H(+) [hydron]: CHEBI:15378; formula H, charge 1; SMILES [H+]
Right side:
- D-alanyl-5'-AMP [D-alanyl-AMP zwitterion]: CHEBI:138619; formula C13H19N6O8P, charge 0; SMILES C[C@@H]([NH3+])C(=O)OP(=O)([O-])OC[C@H]1O[C@@H](n2cnc3c(N)ncnc32)[C@H](O)[C@@H]1O
- diphosphate [diphosphate(3−)]: CHEBI:33019; formula HO7P2, charge -3; SMILES O=P([O-])([O-])OP(=O)([O-])O
Reaction SMILES (left to right): C[C@@H]([NH3+])C(=O)[O-].NC1=NC=NC2=C1N=CN2[C@@H]1O[C@H](COP(=O)([O-])OP(=O)([O-])OP(=O)([O-])[O-])[C@@H](O)[C@H]1O.[H+]>>C[C@@H]([NH3+])C(=O)OP(=O)([O-])OC[C@H]1O[C@@H](N2C=NC3=C(N)N=CN=C32)[C@H](O)[C@@H]1O.O=P([O-])([O-])OP(=O)([O-])O
Status: approved, chemically balanced.
Cross-references: MetaCyc RXN-18011
Comment: RHEA:55136 part of RHEA:55132

Literature: PMID:18784082, PMID:18847223, PMID:7797557, PMID:19324056
